Curated chemical-gene interactions, Comparative Toxicogenomics Database (part 5 of 5)
Organism: Homo sapiens

- sulforaphane inhibits the reaction [the compound results in decreased positive regulation of cell population proliferation], in Hep G2 Cells (PMID 28733231)
- the compound results in decreased positive regulation of cell population proliferation, in Hep G2 Cells (PMID 28733231)
- the compound results in increased positive regulation of cellular response to oxidative stress, in Retinal Pigment Epithelium, Cell Line (PMID 35690295)
- 1-(3,4-dihydroxyphenyl)-3-(2-methoxyphenyl)prop-2-en-1-one inhibits the reaction [the compound results in increased positive regulation of ERK1 and ERK2 cascade], in Retinal Pigment Epithelium, Cell Line (PMID 28063877)
- LY96 protein promotes the reaction [the compound results in increased positive regulation of ERK1 and ERK2 cascade], in Retinal Pigment Epithelium, Cell Line (PMID 28063877)
- the compound results in increased positive regulation of ERK1 and ERK2 cascade, in Retinal Pigment Epithelium, Cell Line (PMID 28063877)
- 1-(3,4-dihydroxyphenyl)-3-(2-methoxyphenyl)prop-2-en-1-one inhibits the reaction [the compound results in increased positive regulation of I-kappaB kinase/NF-kappaB signaling], in Retinal Pigment Epithelium, Cell Line (PMID 28063877)
- LY96 protein promotes the reaction [the compound results in increased positive regulation of I-kappaB kinase/NF-kappaB signaling], in Retinal Pigment Epithelium, Cell Line (PMID 28063877)
- the compound results in increased positive regulation of I-kappaB kinase/NF-kappaB signaling, in Retinal Pigment Epithelium, Cell Line (PMID 28063877)
- 2-(2-amino-3-methoxyphenyl)-4H-1-benzopyran-4-one inhibits the reaction [puag-haad inhibits the reaction [the compound results in decreased positive regulation of mitochondrial membrane potential]], in Hep G2 Cells (PMID 26102008)
- puag-haad inhibits the reaction [the compound results in decreased positive regulation of mitochondrial membrane potential], in Hep G2 Cells (PMID 26102008)
- the compound results in decreased positive regulation of mitochondrial membrane potential, in Hep G2 Cells (PMID 26102008)
- U 0126 inhibits the reaction [puag-haad inhibits the reaction [the compound results in decreased positive regulation of mitochondrial membrane potential]], in Hep G2 Cells (PMID 26102008)
- 1-(3,4-dihydroxyphenyl)-3-(2-methoxyphenyl)prop-2-en-1-one inhibits the reaction [the compound results in increased positive regulation of p38MAPK cascade], in Retinal Pigment Epithelium, Cell Line (PMID 28063877)
- LY96 protein promotes the reaction [the compound results in increased positive regulation of p38MAPK cascade], in Retinal Pigment Epithelium, Cell Line (PMID 28063877)
- the compound results in increased positive regulation of p38MAPK cascade, in Retinal Pigment Epithelium, Cell Line (PMID 28063877)
- Ascorbic Acid promotes the reaction [the compound results in increased positive regulation of reactive oxygen species biosynthetic process], in Caco-2 Cells (PMID 30597948)
- Ascorbic Acid promotes the reaction [[the compound results in increased positive regulation of reactive oxygen species biosynthetic process] which results in increased abundance of Hydroxyl Radical], in Caco-2 Cells (PMID 30597948)
- cyanidin-3-O-beta-glucopyranoside inhibits the reaction [the compound results in increased positive regulation of reactive oxygen species biosynthetic process], in Caco-2 Cells (PMID 30597948)
- cyanidin-3-O-beta-glucopyranoside inhibits the reaction [[the compound results in increased positive regulation of reactive oxygen species biosynthetic process] which results in increased abundance of Hydroxyl Radical], in Caco-2 Cells (PMID 30597948)
- Drugs, Chinese Herbal inhibits the reaction [the compound results in increased positive regulation of reactive oxygen species biosynthetic process], in Hep G2 Cells (PMID 28733231)
- Plant Extracts inhibits the reaction [the compound results in increased positive regulation of reactive oxygen species biosynthetic process], in Caco-2 Cells (PMID 30597948)
- Plant Extracts inhibits the reaction [[the compound results in increased positive regulation of reactive oxygen species biosynthetic process] which results in increased abundance of Hydroxyl Radical], in Caco-2 Cells (PMID 30597948)
- puag-haad inhibits the reaction [the compound results in increased positive regulation of reactive oxygen species biosynthetic process], in Hep G2 Cells (PMID 26102008)
- sulforaphane inhibits the reaction [the compound results in increased positive regulation of reactive oxygen species biosynthetic process], in Hep G2 Cells (PMID 28733231)
- the compound results in increased positive regulation of reactive oxygen species biosynthetic process, in Hep G2 Cells (PMID 26102008, 28733231)
- the compound results in increased positive regulation of reactive oxygen species biosynthetic process, in Neural Stem Cells, Cell Line, Tumor (PMID 26070385)
- the compound results in increased positive regulation of reactive oxygen species biosynthetic process, in Myeloid Progenitor Cells, Cell Line, Tumor (PMID 25084985)
- the compound results in increased positive regulation of reactive oxygen species biosynthetic process, in Lung, Cell Line, Tumor (PMID 28633978)
- the compound results in increased positive regulation of reactive oxygen species biosynthetic process, in Kidney Tubules, Proximal, Cell Line (PMID 29410032)
- the compound results in increased positive regulation of reactive oxygen species biosynthetic process, in MCF-7 Cells (PMID 30195206)
- the compound results in increased positive regulation of reactive oxygen species biosynthetic process, in Caco-2 Cells (PMID 30597948)
- the compound results in increased positive regulation of reactive oxygen species biosynthetic process, in Induced Pluripotent Stem Cells, Myocytes, Cardiac (PMID 34480604)
- [the compound results in increased positive regulation of reactive oxygen species biosynthetic process] which results in increased abundance of Hydroxyl Radical, in Caco-2 Cells (PMID 30597948)
- the compound results in increased positive regulation of response to DNA damage stimulus, in A549 Cells (PMID 28457874)
- [the compound results in increased positive regulation of response to DNA damage stimulus] which results in increased expression of H2AX protein modified form, in A549 Cells (PMID 28457874)
- the compound affects positive regulation of response to oxidative stress, in Placenta, Cell Line (PMID 24432408, 24513520)
- the compound results in increased protein localization to nucleus, in Mouth, Cell Line, Tumor (PMID 26275128)
- Ascorbic Acid promotes the reaction [Quercetin inhibits the reaction [the compound results in increased protein oxidation]], in Erythrocytes (PMID 12818473)
- Ascorbic Acid promotes the reaction [Rutin inhibits the reaction [the compound results in increased protein oxidation]], in Erythrocytes (PMID 12818473)
- [Folic Acid co-treated with the compound] results in increased protein oxidation, in Placenta, Epithelial Cells, Cell Line, Tumor (PMID 29425713)
- [Folic Acid deficiency co-treated with the compound] results in increased protein oxidation, in Placenta, Epithelial Cells, Cell Line, Tumor (PMID 29425713)
- Quercetin inhibits the reaction [the compound results in increased protein oxidation], in Erythrocytes (PMID 12818473)
- Rutin inhibits the reaction [the compound results in increased protein oxidation], in Erythrocytes (PMID 12818473)
- the compound results in increased protein oxidation, in Erythrocytes (PMID 12818473)
- the compound results in increased reactive nitrogen species metabolic process, in Kidney Tubules, Proximal, Cell Line (PMID 29410032)
- [the compound results in increased reactive nitrogen species metabolic process] which results in increased chemical synthesis of Reactive Nitrogen Species, in Kidney Tubules, Proximal, Cell Line (PMID 29410032)
- 1-(3,4-dihydroxyphenyl)-3-(2-methoxyphenyl)prop-2-en-1-one inhibits the reaction [the compound results in increased reactive oxygen species biosynthetic process], in Retina, Neuroglia, Cell Line, Transformed (PMID 29111459)
- 2-(4-morpholinyl)-8-phenyl-4H-1-benzopyran-4-one inhibits the reaction [rutecarpine inhibits the reaction [the compound results in increased reactive oxygen species biosynthetic process]], in Hep G2 Cells (PMID 28025122)
- 3,4-dihydroxyphenyllactic acid inhibits the reaction [the compound results in increased reactive oxygen species biosynthetic process], in Human Umbilical Vein Endothelial Cells (PMID 29128606)
- 6-hydroxy-2,5,7,8-tetramethylchroman-2-carboxylic acid inhibits the reaction [the compound results in increased reactive oxygen species biosynthetic process], in Hep G2 Cells (PMID 30928401)
- acetovanillone inhibits the reaction [the compound results in increased reactive oxygen species biosynthetic process], in Retina, Neuroglia, Cell Line, Transformed (PMID 29111459)
- Acetylcysteine inhibits the reaction [the compound results in increased reactive oxygen species biosynthetic process], in Cervix Uteri, Cell Line, Tumor (PMID 25478571)
- Acetylcysteine inhibits the reaction [the compound results in increased reactive oxygen species biosynthetic process], in Retina, Neuroglia, Cell Line, Transformed (PMID 29111459)
- Acetylcysteine inhibits the reaction [the compound results in increased reactive oxygen species biosynthetic process], in Umbilical Arteries, Myocytes, Smooth Muscle (PMID 30349652)
- coniferaldehyde inhibits the reaction [the compound results in increased reactive oxygen species biosynthetic process], in Mouth, Cell Line, Tumor (PMID 26275128)
- didymin inhibits the reaction [the compound results in increased reactive oxygen species biosynthetic process], in Hep G2 Cells (PMID 30928401)
- indolo(3,2-b)carbazole inhibits the reaction [the compound results in increased reactive oxygen species biosynthetic process], in Caco-2 Cells (PMID 26856715)
- KN 93 inhibits the reaction [rutecarpine inhibits the reaction [the compound results in increased reactive oxygen species biosynthetic process]], in Hep G2 Cells (PMID 28025122)
- LY96 protein affects the reaction [the compound results in increased reactive oxygen species biosynthetic process], in Retina, Neuroglia, Cell Line, Transformed (PMID 29111459)
- N-(3-methoxyphenyl)-4-chlorocinnamanilide inhibits the reaction [rutecarpine inhibits the reaction [the compound results in increased reactive oxygen species biosynthetic process]], in Hep G2 Cells (PMID 28025122)
- nectandrin-B inhibits the reaction [the compound results in increased reactive oxygen species biosynthetic process], in Hep G2 Cells (PMID 27511913)
- NFE2L2 protein affects the reaction [rutecarpine inhibits the reaction [the compound results in increased reactive oxygen species biosynthetic process]], in Hep G2 Cells (PMID 28025122)
- Plant Extracts inhibits the reaction [the compound results in increased reactive oxygen species biosynthetic process], in Hepatocytes, Cell Line, Transformed (PMID 27050144)
- Quercetin inhibits the reaction [the compound results in increased reactive oxygen species biosynthetic process], in Hepatocytes, Cell Line, Transformed (PMID 27050144)
- Resveratrol analog inhibits the reaction [the compound results in increased reactive oxygen species biosynthetic process], in Blood, Cell Line, Tumor (PMID 26335192)
- Resveratrol inhibits the reaction [the compound results in increased reactive oxygen species biosynthetic process], in Blood, Cell Line, Tumor (PMID 26335192)
- rutecarpine inhibits the reaction [the compound results in increased reactive oxygen species biosynthetic process], in Hep G2 Cells (PMID 28025122)
- Silymarin inhibits the reaction [the compound results in increased reactive oxygen species biosynthetic process], in Hepatocytes, Cell Line, Transformed (PMID 27050144)
- Silymarin inhibits the reaction [the compound results in increased reactive oxygen species biosynthetic process], in Hep G2 Cells (PMID 30928401)
- sodium boranocarbonate inhibits the reaction [the compound results in increased reactive oxygen species biosynthetic process], in Hep G2 Cells (PMID 30273691)
- the compound results in increased reactive oxygen species biosynthetic process, in Blood, Cell Line, Tumor (PMID 26335192)
- the compound results in increased reactive oxygen species biosynthetic process, in Mouth, Cell Line, Tumor (PMID 26275128)
- the compound results in increased reactive oxygen species biosynthetic process, in Cervix Uteri, Cell Line, Tumor (PMID 25478571)
- the compound results in increased reactive oxygen species biosynthetic process, in Caco-2 Cells (PMID 26856715)
- the compound results in increased reactive oxygen species biosynthetic process, in Hep G2 Cells (PMID 27180241, 27511913, 28025122)
- the compound results in increased reactive oxygen species biosynthetic process, in Hepatocytes, Cell Line, Transformed (PMID 27050144)
- the compound results in increased reactive oxygen species biosynthetic process, in Heart Ventricles, Myocytes, Cardiac, Cells, Cultured (PMID 28887287)
- the compound results in increased reactive oxygen species biosynthetic process, in Human Umbilical Vein Endothelial Cells (PMID 29128606)
- the compound results in increased reactive oxygen species biosynthetic process, in Retina, Neuroglia, Cell Line, Transformed (PMID 29111459)
- the compound results in increased reactive oxygen species biosynthetic process, in Umbilical Arteries, Myocytes, Smooth Muscle (PMID 30349652)
- the compound results in increased reactive oxygen species biosynthetic process, in MCF-7 Cells, Intracellular Space (PMID 30590302)
- zinc protoporphyrin inhibits the reaction [rutecarpine inhibits the reaction [the compound results in increased reactive oxygen species biosynthetic process]], in Hep G2 Cells (PMID 28025122)
- Acetylcysteine inhibits the reaction [[the compound affects reactive oxygen species metabolic process] which results in increased abundance of Reactive Oxygen Species], in HaCaT Cells (PMID 31518892)
- Cannabidiol inhibits the reaction [[the compound affects reactive oxygen species metabolic process] which results in increased abundance of Reactive Oxygen Species], in HaCaT Cells (PMID 31518892)
- chrysin inhibits the reaction [[the compound affects reactive oxygen species metabolic process] which results in increased abundance of Reactive Oxygen Species], in Neurons, Cell Line, Tumor (PMID 34774662)
- chrysin inhibits the reaction [[the compound affects reactive oxygen species metabolic process] which results in increased abundance of Reactive Oxygen Species], in THP-1 Cells, Microglia (PMID 34774662)
- Curcumin inhibits the reaction [[the compound affects reactive oxygen species metabolic process] which results in increased abundance of Reactive Oxygen Species], in Endothelial Cells, Cell Line, Transformed (PMID 38272317)
- EUK-134 inhibits the reaction [[the compound affects reactive oxygen species metabolic process] which results in increased abundance of Reactive Oxygen Species], in Caco-2 Cells, Mitochondria (PMID 21658250)
- isosalipurposide inhibits the reaction [the compound results in increased reactive oxygen species metabolic process], in Hep G2 Cells (PMID 26028482)
- MSRA protein affects the reaction [salvianolic acid B inhibits the reaction [[the compound affects reactive oxygen species metabolic process] which results in increased abundance of Reactive Oxygen Species]], in Endothelial Cells, Cell Line, Transformed (PMID 38272317)
- Resveratrol inhibits the reaction [the compound results in increased reactive oxygen species metabolic process], in Human Umbilical Vein Endothelial Cells (PMID 25522270)
- salvianolic acid B inhibits the reaction [[the compound affects reactive oxygen species metabolic process] which results in increased abundance of Reactive Oxygen Species], in Endothelial Cells, Cell Line, Transformed (PMID 38272317)
- the compound affects reactive oxygen species metabolic process, in Lymphocytes, Cells, Cultured, Intracellular Space (PMID 32107588)
- the compound affects reactive oxygen species metabolic process, in Caco-2 Cells, Mitochondria (PMID 21658250)
- the compound affects reactive oxygen species metabolic process, in MCF-7 Cells (PMID 32661532)
- the compound affects reactive oxygen species metabolic process, in Neurons, Cell Line, Tumor, Intracellular Space (PMID 34029635)
- the compound affects reactive oxygen species metabolic process, in HaCaT Cells (PMID 31518892)
- the compound affects reactive oxygen species metabolic process, in Neurons, Cell Line, Tumor (PMID 34774662)
- the compound affects reactive oxygen species metabolic process, in THP-1 Cells, Microglia (PMID 34774662)
- the compound affects reactive oxygen species metabolic process, in Bronchi, Epithelial Cells, Cell Line (PMID 35077135)
- the compound affects reactive oxygen species metabolic process, in Hep G2 Cells (PMID 35850439)
- the compound affects reactive oxygen species metabolic process, in Endothelial Cells, Cell Line, Transformed (PMID 38272317)
- [the compound affects reactive oxygen species metabolic process] which results in increased abundance of Reactive Oxygen Species, in Lymphocytes, Cells, Cultured, Intracellular Space (PMID 32107588)
- [the compound affects reactive oxygen species metabolic process] which results in increased abundance of Reactive Oxygen Species, in Caco-2 Cells, Mitochondria (PMID 21658250)
- [the compound affects reactive oxygen species metabolic process] which results in increased abundance of Reactive Oxygen Species, in MCF-7 Cells (PMID 32661532)
- [the compound affects reactive oxygen species metabolic process] which results in increased abundance of Reactive Oxygen Species, in Neurons, Cell Line, Tumor, Intracellular Space (PMID 34029635)
- [the compound affects reactive oxygen species metabolic process] which results in increased abundance of Reactive Oxygen Species, in HaCaT Cells (PMID 31518892)
- [the compound affects reactive oxygen species metabolic process] which results in increased abundance of Reactive Oxygen Species, in Neurons, Cell Line, Tumor (PMID 34774662)
- [the compound affects reactive oxygen species metabolic process] which results in increased abundance of Reactive Oxygen Species, in THP-1 Cells, Microglia (PMID 34774662)
- [the compound affects reactive oxygen species metabolic process] which results in increased abundance of Reactive Oxygen Species, in Bronchi, Epithelial Cells, Cell Line (PMID 35077135)
- [the compound affects reactive oxygen species metabolic process] which results in increased abundance of Reactive Oxygen Species, in Hep G2 Cells (PMID 35850439)
- [the compound affects reactive oxygen species metabolic process] which results in increased abundance of Reactive Oxygen Species, in Endothelial Cells, Cell Line, Transformed (PMID 38272317)
- the compound results in increased reactive oxygen species metabolic process, in Liver, Cells, Cultured (PMID 24394546)
- the compound results in increased reactive oxygen species metabolic process, in Hep G2 Cells (PMID 26028482)
- the compound results in increased reactive oxygen species metabolic process, in Human Umbilical Vein Endothelial Cells (PMID 25522270)
- the compound results in increased regulation of cell size, in U937 Cells (PMID 10486581)
- 3,4-dihydroxyphenyllactic acid inhibits the reaction [the compound affects regulation of mitochondrial membrane potential], in Human Umbilical Vein Endothelial Cells (PMID 29128606)
- Plant Extracts inhibits the reaction [the compound affects regulation of mitochondrial membrane potential], in Hepatocytes, Cell Line, Transformed (PMID 27050144)
- Quercetin inhibits the reaction [the compound affects regulation of mitochondrial membrane potential], in Hepatocytes, Cell Line, Transformed (PMID 27050144)
- Resveratrol inhibits the reaction [the compound affects regulation of mitochondrial membrane potential], in Human Umbilical Vein Endothelial Cells (PMID 25522270)
- SIRT3 mutant form inhibits the reaction [Resveratrol inhibits the reaction [the compound affects regulation of mitochondrial membrane potential]], in Human Umbilical Vein Endothelial Cells (PMID 25522270)
- the compound affects regulation of mitochondrial membrane potential, in Human Umbilical Vein Endothelial Cells (PMID 25522270, 29128606)
- the compound affects regulation of mitochondrial membrane potential, in Hepatocytes, Cell Line, Transformed (PMID 27050144)
- the compound results in decreased regulation of mitochondrial membrane potential, in U937 Cells (PMID 10486581)
- 3-methylquercetin inhibits the reaction [the compound affects regulation of reactive oxygen species metabolic process], in Hep G2 Cells (PMID 24211276)
- the compound affects regulation of reactive oxygen species metabolic process, in Hep G2 Cells (PMID 24211276)
- the compound results in increased regulation of transcription from RNA polymerase II promoter in response to oxidative stress, in Hep G2 Cells (PMID 27509014)
- 3,4-dihydroxyphenyllactic acid inhibits the reaction [the compound results in increased release of cytochrome c from mitochondria], in Human Umbilical Vein Endothelial Cells, Mitochondria (PMID 29128606)
- the compound results in increased release of cytochrome c from mitochondria, in Human Umbilical Vein Endothelial Cells, Mitochondria (PMID 29128606)
- 3-methylquercetin inhibits the reaction [the compound affects response to oxidative stress], in Hep G2 Cells (PMID 24211276)
- 5,9a-dihydro-5-oxopyrrolo(2,1-c-3,4-b')dithiomorpholine inhibits the reaction [the compound results in increased response to oxidative stress], in U937 Cells (PMID 15453636)
- caffeic acid inhibits the reaction [the compound results in increased response to oxidative stress], in U937 Cells (PMID 9870564)
- Dipyridamole inhibits the reaction [the compound results in increased response to oxidative stress], in Blood Vessels, Endothelial Cells (PMID 16046616)
- [Dipyridamole results in decreased abundance of Reactive Oxygen Species] inhibits the reaction [the compound results in increased response to oxidative stress], in Blood Vessels, Endothelial Cells (PMID 16046616)
- MT2A protein inhibits the reaction [the compound results in increased response to oxidative stress], in HeLa Cells (PMID 16402917)
- Peptides inhibits the reaction [the compound results in increased response to oxidative stress], in Liver, Cell Line (PMID 23994092)
- the compound affects response to oxidative stress, in Hep G2 Cells (PMID 24211276)
- the compound affects response to oxidative stress, in Endothelial Cells, Cell Line (PMID 9356316)
- the compound results in increased response to oxidative stress, in HeLa Cells (PMID 16402917)
- the compound results in increased response to oxidative stress, in U937 Cells (PMID 15453636, 9870564)
- the compound results in increased response to oxidative stress, in Retinal Pigment Epithelium, Cell Line (PMID 20847119)
- the compound results in increased response to oxidative stress, in Blood Vessels, Endothelial Cells (PMID 16046616)
- the compound results in increased response to oxidative stress, in Liver, Cell Line (PMID 23994092)
- Troglitazone inhibits the reaction [the compound results in increased response to oxidative stress], in Retinal Pigment Epithelium, Cell Line (PMID 20847119)
- Vitamin E inhibits the reaction [the compound results in increased response to oxidative stress], in U937 Cells (PMID 15453636)
- LY96 protein affects the reaction [the compound results in increased superoxide anion generation], in Retina, Neuroglia, Cell Line, Transformed (PMID 29111459)
- Resveratrol inhibits the reaction [the compound results in increased superoxide anion generation], in Human Umbilical Vein Endothelial Cells (PMID 25522270)
- SIRT3 mutant form inhibits the reaction [Resveratrol inhibits the reaction [the compound results in increased superoxide anion generation]], in Human Umbilical Vein Endothelial Cells (PMID 25522270)
- the compound results in increased superoxide anion generation, in Human Umbilical Vein Endothelial Cells (PMID 25522270)
- the compound results in increased superoxide anion generation, in Retina, Neuroglia, Cell Line, Transformed (PMID 29111459)
- 1-(3,4-dihydroxyphenyl)-3-(2-methoxyphenyl)prop-2-en-1-one inhibits the reaction [the compound results in decreased superoxide dismutase activity], in Retina, Neuroglia, Cell Line, Transformed (PMID 29111459)
- Curcumin inhibits the reaction [the compound results in decreased superoxide dismutase activity], in Endothelial Cells, Cell Line, Transformed (PMID 38272317)
- LY96 protein affects the reaction [the compound results in decreased superoxide dismutase activity], in Retina, Neuroglia, Cell Line, Transformed (PMID 29111459)
- salvianolic acid B inhibits the reaction [the compound results in decreased superoxide dismutase activity], in Endothelial Cells, Cell Line, Transformed (PMID 38272317)
- the compound results in decreased superoxide dismutase activity, in Retina, Neuroglia, Cell Line, Transformed (PMID 29111459)
- the compound results in decreased superoxide dismutase activity, in Endothelial Cells, Cell Line, Transformed (PMID 38272317)
- 3,4-dihydroxyphenyllactic acid inhibits the reaction [the compound results in increased threonine biosynthetic process], in Human Umbilical Vein Endothelial Cells (PMID 29128606)
- the compound results in increased threonine biosynthetic process, in Human Umbilical Vein Endothelial Cells (PMID 29128606)
- 3,4-dihydroxyphenyllactic acid inhibits the reaction [the compound results in increased tryptophan biosynthetic process], in Human Umbilical Vein Endothelial Cells (PMID 29128606)
- the compound results in increased tryptophan biosynthetic process, in Human Umbilical Vein Endothelial Cells (PMID 29128606)
- 3,4-dihydroxyphenyllactic acid inhibits the reaction [the compound results in increased valine biosynthetic process], in Human Umbilical Vein Endothelial Cells (PMID 29128606)
- the compound results in increased valine biosynthetic process, in Human Umbilical Vein Endothelial Cells (PMID 29128606)
- Aspirin inhibits the reaction [the compound results in increased vasoconstriction], in Placenta, Cardiovascular System (PMID 8238110)
- the compound results in increased vasoconstriction, in Placenta, Cardiovascular System (PMID 8238110)
- [Folic Acid co-treated with the compound] results in decreased wound healing, spreading of cells, in Placenta, Epithelial Cells, Cell Line, Tumor (PMID 29425713)

Compound: tert-Butylhydroperoxide (MeSH D020122)
